Complex: CoREST transcriptional corepressor complex, RCOR3-HDAC1 variant
Organism: Homo sapiens
Complex Portal accession: CPX-9068
Also called: RCOR1-LST1-HDAC1 complex
Assembly: Heterotrimer

Class I histone deacetylase complex unique in containing both histone demethylase and deacetylase enzymes, KDM1A and HDAC1/2 respectively. Acts as a transcriptional repressor, by acting as an epigenetic eraser removing methyl and acetyl groups from histone tails. This results in the loss of binding sites for regulatory reader proteins and causes chromatin compaction by restoring the positive charge on histone tails. Regulates neuronal differentiation gene expression and stem cell fate and development.

Properties: The RCOR protein serves as a scaffold for complex assembly. HDAC1/2 and KDM1A enzymes are sited at opposite ends of the RCOR molecule. However their enzymatic activities have been shown to be coupled and they mutually influence each other. The RCOR protein also acts to bind the complex to nucleosomal DNA.

Gene Ontology: FAD-dependent H3K4me/H3K4me3 demethylase activity (GO:0140682); transcription repressor complex (GO:0017053); histone H3K9 deacetylase activity (GO:0032129); negative regulation of DNA-templated transcription (GO:0045892)

Components:
1. FAD(3-) (CHEBI:57692), 1 copy
2. KDM1A (Lysine-specific histone demethylase 1A, UniProt O60341), 1 copy
3. HDAC1 (Histone deacetylase 1, UniProt Q13547), 1 copy
4. RCOR3 (REST corepressor 3, UniProt Q9P2K3), 1 copy

EC: 3.5.1.98, 1.14.99.66
Rhea reactions: RHEA:60244, RHEA:58196
Evidence: biological system reconstruction evidence based on paralogy evidence used in manual assertion (ECO:0005546)
References: PMID 32101746, PMID 16885027, PMID 16140033